pentadecanoyl-CoA (cpd34011) in ModelSEED biochemistry

formula C36H60N7O17P3S, charge -4, mass 987.888; SMILES CCCCCCCCCCCCCCC(=O)SCCNC(=O)CCNC(=O)[C@H](O)C(C)(C)COP(=O)([O-])OP(=O)([O-])OC[C@H]1O[C@@H](n2cnc3c(N)ncnc32)[C@H](O)[C@@H]1OP(=O)([O-])[O-]; InChIKey VLBCUOVMSMAIJC-VTINEICCSA-J

Synonyms: 3'-phosphonatoadenosine 5'-(3-{(3R)-3-hydroxy-2,2-dimethyl-4-oxo-4-[(3-oxo-3-{[2-(pentadecanoylsulfanyl)ethyl]amino}propyl)amino]butyl} diphosphate); pentadecanoyl-coenzyme A(4-)

MetaCyc CPD-14724; ChEBI 74309

Formed in:
- FADH2 + (2E)-pentadecenoyl-CoA => FAD + pentadecanoyl-CoA (rxn51262)
- ATP + CoA + Pentadecylic acid <=> PPi + AMP + pentadecanoyl-CoA (rxn51850)
Consumed in:
- O2 + 2 H+ + pentadecanoyl-CoA + 2 Fe(II)-[cytochrome b5] <=> 2 H2O + (9Z)-pentadecenoyl-CoA + 2 Fe(III)-[cytochrome b5] (rxn50580)
- 1-Acyl-sn-glycerol 3-phosphate + pentadecanoyl-CoA <=> CoA + 1-(9Z)-octadecenoyl-2-pentadecanoyl-sn-glycero-3-phosphate (rxn50624)
- H+ + pentadecanoyl-CoA + oxidized [electron-transfer flavoprotein] <=> Reduced electron-transferring flavoprotein + (2E)-pentadecenoyl-CoA (rxn52574)